Possible Homo sapiens genes, matched automatically to the figure's text: MAVS, TRAF3, TBK1, IRF3

Caption: Schematic of ANDV N and GnGc protein regulation of TBK1 signaling. TBK1 autophosphorylation and its activation of IRF3 by phosphorylation are vital downstream steps in the type I IFN signaling pathway leading to IFN induction following hantavirus infection (). The results of our collective studies revealed novel roles for the ANDV N and GnGc proteins in regulation of RIG-I/MDA5 signaling pathway responses that induce ISGs and IFN-β. ANDV N protein blocks TBK1 activation by inhibiting its autophosphorylation through a yet unknown mechanism that may involve regulation of TBK1 ubiquitination, dimerization, dephosphorylation, or recruitment to scaffolding protein complexes. ANDV GnGc does not inhibit TBK1 autophosphorylation but blocks TBK1-directed IRF3 phosphorylation. Thus, ANDV carries genes encoding two virulence determinants, the N and GnGc proteins, which restrict IFN induction by impeding discrete steps in TBK1-directed signaling responses that mediate RIG-I/MDA5-directed type I IFN induction.
Paper: An Innate Immunity-Regulating Virulence Determinant Is Uniquely Encoded within the Andes Virus Nucleocapsid Protein. Velasco Cimica, et al. mBio. 2014 Jan-Feb;5(1):e01088-13. PMC3944819, FIG 7
Pathway figure: Schematic of ANDV N and GnGc protein regulation of TBK1 signaling
